Relations of Homo sapiens SLC7A5P2 in Comparative Toxicogenomics Database, through Pathway Commons

SLC7A5P2 is affected by 17beta-estradiol [PMID 23019147]; 4,4'-sulfonyldiphenol [PMID 34831106]; Lactic Acid [PMID 30851411]; aflatoxin B1 [PMID 30157460]; bisphenol A [PMID 23019147]; bisphenol F [PMID 34831106]; cisplatin [PMID 27392435, 27594783]; dioxygen [PMID 24236059]; genistein [PMID 23019147]; methylisothiazolinone [PMID 31629900]; sunitinib [PMID 31533062]; valproic acid [PMID 29154799].